Pathway figure: Association between Leptin (G2548A) and Leptin Receptor (Q223R) Polymorphisms with Plasma Leptin, BMI, Stress, Sleep and Eating Patterns among the Multiethnic Young Malaysian Adult Population from a Healthcare University
Paper: Association between Leptin (G2548A) and Leptin Receptor (Q223R) Polymorphisms with Plasma Leptin, BMI, Stress, Sleep and Eating Patterns among the Multiethnic Young Malaysian Adult Population from a Healthcare University. Jaiprakash Mohanraj, et al. Int J Environ Res Public Health. 2022 Jul;19(14):8862. PMC9316401, F1
Candidate Homo sapiens genes, from OCR of the figure and alias matching: JAK2, SOCS3, STAT3

Caption: Leptin signalling pathway [].
